Organism: Homo sapiens
Source: Almen2009, mainclass

Members (1041):
ACKR1, ACKR2, ACKR3, ACKR4, ACVR1, ACVR1B, ACVR1C, ACVR2A, ACVR2B, ADGRA2, ADGRB2, ADGRB3, ADGRD1, ADGRD2, ADGRE4P, ADGRE5, ADGRF2P, ADGRF3, ADGRF5, ADGRG1, ADGRG2, ADGRG4, ADGRG6, ADGRG7, ADGRL1, ADGRL3, ADGRL4, ADGRV1, ADIPOR1, ADIPOR2, ADORA2A, ADORA2B, ADORA3, ADRA1B, ADRA1D, ADRA2B, ADRA2C, ADRB1, ADRB2, ADRB3, AGTR2, AMHR2, APLNR, AVPR1B, AXL, BDKRB1, BDKRB2, BMPR1A, BMPR2, BOC
BRS3, C3AR1, C5AR1, C5AR2, CASR, CCKAR, CCR1, CCR10, CCR3, CCR4, CCR6, CCR7, CCR8, CCR9, CCRL2, CD101, CD180, CD1A, CD1B, CD1C, CD1D, CD1E, CD200R1L, CD207, CD226, CD248, CD27, CD300A, CD300C, CD300LD, CD300LF, CD300LG, CD36, CD40, CD68, CD69, CD72, CDON, CELSR1, CELSR2, CELSR3, CHRM1, CHRM3, CHRM5, CLEC10A, CLEC12A, CLEC12B, CLEC17A, CLEC1A, CLEC1B
CLEC2D, CLEC2L, CLEC4A, CLEC4C, CLEC4D, CLEC4E, CLEC4G, CLEC4M, CLEC5A, CLEC6A, CLEC7A, CLEC9A, CLECL1P, CMKLR1, CMKLR2, CNR1, CNR2, CNTFR, CNTNAP1, CNTNAP2, CNTNAP3, CNTNAP3B, CNTNAP5, COLEC12, CRHR2, CRLF1, CSF1R, CSF2RB, CSF3R, CX3CR1, CXADR, CXCR1, CXCR2, CXCR3, CXCR4, CXCR5, CXCR6, CYSLTR1, CYSLTR2, DCC, DDR1, DDR2, DERL1, DERL2, DERL3, DGCR2, DRD1, DRD2, DRD3, DRD4
DRD5, EDA2R, EDNRA, EDNRB, EGF, EGFR, EPHA1, EPHA10, EPHA3, EPHA4, EPHA7, EPHA8, EPHB1, EPHB2, EPHB3, EPHB4, EPOR, ERBB2, ERBB3, ERBB4, F2R, F2RL1, F2RL2, F2RL3, FCER2, FCGR1A, FCGR2A, FCGR2C, FCGRT, FCMR, FCRL1, FCRL2, FCRL3, FCRL6, FFAR1, FFAR2, FFAR3, FFAR4, FGFR1, FLT1, FLT4, FPR1, FPR2, FPR3, FSHR, FZD1, FZD10, FZD2, FZD3, FZD5
FZD7, FZD8, FZD9, GABBR1, GABBR2, GALR1, GALR2, GALR3, GHR, GHRHR, GHSR, GIPR, GLP1R, GLP2R, GNRHR, GNRHR2, GPA33, GPBAR1, GPR101, GPR107, GPR119, GPR12, GPR132, GPR135, GPR139, GPR146, GPR148, GPR15, GPR150, GPR151, GPR152, GPR153, GPR156, GPR157, GPR158, GPR162, GPR17, GPR171, GPR173, GPR174, GPR176, GPR179, GPR18, GPR182, GPR183, GPR19, GPR20, GPR21, GPR22, GPR25
GPR26, GPR27, GPR3, GPR31, GPR32, GPR33, GPR34, GPR37, GPR37L1, GPR39, GPR4, GPR42, GPR50, GPR52, GPR55, GPR61, GPR62, GPR63, GPR65, GPR75, GPR78, GPR82, GPR83, GPR84, GPR85, GPR87, GPR88, GPRC5A, GPRC5D, GPRC6A, GRM1, GRM2, GRM3, GRM4, GRM5, GRPR, GUCY2C, GUCY2D, GUCY2F, HCAR1, HCAR3, HCRTR1, HCRTR2, HRH1, HRH3, HRH4, HTR1A, HTR1B, HTR1D, HTR1E
HTR1F, HTR2A, HTR2B, HTR2C, HTR5A, HTR6, ICAM3, IFNAR1, IFNAR2, IFNGR1, IFNLR1, IGDCC3, IGDCC4, IGF1R, IGSF1, IGSF11, IGSF5, IGSF6, IGSF8, IL10RA, IL11RA, IL12RB2, IL13RA1, IL13RA2, IL15RA, IL17RA, IL17RB, IL17RC, IL17RD, IL17REL, IL18R1, IL18RAP, IL1R1, IL1R2, IL1RAP, IL1RAPL1, IL1RAPL2, IL1RL1, IL20RA, IL20RB, IL22RA1, IL23R, IL2RA, IL2RG, IL31RA, IL3RA, IL4R, IL5RA, IL6R, IL6ST
IL7R, IL9R, INSRR, ITGA1, ITGA10, ITGA11, ITGA2, ITGA2B, ITGA3, ITGA5, ITGA6, ITGA7, ITGA8, ITGA9, ITGAL, ITGAV, ITGB1, ITGB2, ITGB3, ITGB4, ITGB6, ITGB7, ITGB8, KDELR1, KDELR2, KDELR3, KDR, KIR2DL1, KIR2DL5B, KIR2DS1, KIR2DS3, KIR2DS4, KIR2DS5, KIR3DL3, KISS1R, KIT, KLRB1, KLRC1, KLRC3, KLRD1, KLRF1, KLRG1, KLRG2, LAMP3, LAYN, LDLR, LEPR, LGR4, LGR6, LHCGR
LIFR, LILRA2, LILRA3, LILRA4, LILRA5, LILRB5, LPAR2, LPAR4, LPAR6, LRP1, LRP10, LRP11, LRP12, LRP2, LRP3, LRP5, LRP6, LRP8, LTB4R, LTB4R2, LTBR, LTK, LY75, MARCO, MAS1, MAS1L, MC1R, MC2R, MC3R, MC4R, MC5R, MCHR1, MCHR2, MEGF10, MEGF11, MERTK, MET, MLNR, MMD, MMD2, MPL, MRC1, MRC2, MRGPRD, MRGPRF, MRGPRG, MRGPRX2, MRGPRX3, MRGPRX4, MST1R
MTNR1A, MTNR1B, NCR1, NCR2, NCR3, NECTIN1, NECTIN2, NECTIN3, NECTIN4, NEO1, NGFR, NMBR, NMUR1, NMUR2, NOTCH2, NOTCH3, NOTCH4, NPBWR1, NPBWR2, NPFFR1, NPFFR2, NPR1, NPR2, NPR3, NPSR1, NPY1R, NPY2R, NPY4R, NPY6R, NRP2, NRXN1, NRXN2, NRXN3, NTRK1, NTRK3, NTSR1, NTSR2, OLR1, OPN1LW, OPN1MW, OPN1SW, OPN3, OPN5, OPRD1, OPRK1, OPRL1, OPRM1, OR10A2, OR10A3, OR10A6
OR10A7, OR10AD1, OR10AG1, OR10C1, OR10D3, OR10D4P, OR10G2, OR10G3, OR10G6, OR10G7, OR10H1, OR10H2, OR10H3, OR10H4, OR10H5, OR10J1, OR10J3, OR10J4, OR10J6P, OR10K1, OR10K2, OR10Q1, OR10R2, OR10T2, OR10V1, OR10X1, OR10Z1, OR11A1, OR11G2, OR11H1, OR11H12, OR11H2, OR11H4, OR11H6, OR11H7, OR11L1, OR12D2, OR12D3, OR13A1, OR13C2, OR13C3, OR13C4, OR13C5, OR13C6P, OR13C8, OR13C9, OR13D1, OR13F1, OR13G1, OR13H1
OR13J1, OR14A2, OR14C36, OR14I1, OR14J1, OR14L1, OR1A1, OR1A2, OR1B1, OR1C1, OR1D2, OR1E1, OR1E3, OR1F1, OR1F12P, OR1F2P, OR1I1, OR1J1, OR1J4, OR1K1, OR1L1, OR1L3, OR1L4, OR1L6, OR1L8, OR1M1, OR1N2, OR1P1, OR1Q1, OR1S1, OR1S2, OR2A1, OR2A12, OR2A2, OR2A25, OR2A4, OR2A5, OR2A7, OR2AE1, OR2AG1, OR2AG2, OR2AK2, OR2AP1, OR2AT4, OR2B11, OR2B2, OR2B3, OR2B6, OR2C1, OR2D2
OR2D3, OR2F1, OR2F2, OR2G6, OR2H1, OR2H2, OR2I1, OR2J1, OR2J2, OR2J3, OR2L13, OR2L2, OR2L3, OR2L5, OR2L8, OR2M2, OR2M3, OR2M4, OR2M5, OR2M7, OR2S2, OR2T1, OR2T10, OR2T11, OR2T12, OR2T2, OR2T27, OR2T29, OR2T3, OR2T33, OR2T4, OR2T5, OR2T6, OR2T8, OR2V1, OR2V2, OR2W1, OR2W3, OR2W5P, OR2W6P, OR2Y1, OR2Z1, OR3A2, OR3A3, OR3A4P, OR4A16, OR4A4P, OR4A5, OR4A8, OR4B1
OR4C11, OR4C16, OR4C45, OR4C46, OR4C6, OR4D1, OR4D10, OR4D11, OR4D2, OR4D5, OR4D6, OR4D9, OR4E1, OR4E2, OR4F17, OR4F21, OR4F3, OR4F4, OR4F5, OR4F6, OR4K1, OR4K13, OR4K14, OR4K15, OR4K2, OR4K5, OR4L1, OR4M1, OR4M2, OR4N2, OR4N4, OR4N5, OR4Q2, OR4Q3, OR4S1, OR4S2, OR4X1, OR4X2, OR51A2, OR51A4, OR51A7, OR51B2, OR51B4, OR51B5, OR51B6, OR51D1, OR51F1, OR51F2, OR51G1, OR51G2
OR51H1, OR51I1, OR51I2, OR51J1, OR51L1, OR51Q1, OR51S1, OR51V1, OR52A1, OR52A4P, OR52A5, OR52B2, OR52B4, OR52B6, OR52D1, OR52E1, OR52E2, OR52E4, OR52E8, OR52H1, OR52I1, OR52I2, OR52J3, OR52K1, OR52L1, OR52L2P, OR52M1, OR52N1, OR52N2, OR52N4, OR52N5, OR52P1, OR52Z1P, OR56A1, OR56A3, OR56A5, OR56B1, OR56B2, OR56B4, OR5A1, OR5A2, OR5AC1, OR5AL1, OR5AN1, OR5AR1, OR5AS1, OR5AU1, OR5B12, OR5B17, OR5B2
OR5B21, OR5B3, OR5D13, OR5D14, OR5D16, OR5F1, OR5G3, OR5H1, OR5H15, OR5H2, OR5H6, OR5I1, OR5J2, OR5K2, OR5K3, OR5K4, OR5L1, OR5L2, OR5M1, OR5M10, OR5M11, OR5M8, OR5M9, OR5P2, OR5P3, OR5T1, OR5T2, OR5T3, OR5V1, OR5W2, OR6A2, OR6B1, OR6C1, OR6C2, OR6C3, OR6C6, OR6C65, OR6C70, OR6C74, OR6C75, OR6C76, OR6F1, OR6J1, OR6K2, OR6K3, OR6K6, OR6M1, OR6N1, OR6N2, OR6P1
OR6Q1, OR6S1, OR6T1, OR6X1, OR6Y1, OR7A10, OR7A17, OR7A2P, OR7A5, OR7C1, OR7D2, OR7D4, OR7E24, OR7G3, OR8A1, OR8B12, OR8B3, OR8B4, OR8D1, OR8D2, OR8D4, OR8G1, OR8G2P, OR8G3, OR8H1, OR8H2, OR8H3, OR8I2, OR8J1, OR8J2, OR8J3, OR8K1, OR8K3, OR8S1, OR8U3, OR8U8, OR8U9, OR9A1P, OR9A2, OR9A4, OR9G1, OR9G4, OR9G9, OR9I1, OR9K2, OR9Q1, OSMR, OXER1, OXGR1, OXTR
P2RY1, P2RY10, P2RY12, P2RY13, P2RY14, P2RY2, P2RY4, P2RY6, P2RY8, PAQR3, PAQR4, PAQR5, PAQR7, PAQR9, PDGFRA, PDGFRB, PEAR1, PIGR, PKDCC, PLA2R1, PLXNA1, PLXNA3, PLXNA4, PLXNB1, PLXNB2, PLXNB3, PLXNC1, PLXND1, PRLHR, PRLR, PROKR1, PROKR2, PRTG, PTAFR, PTCH1, PTCH2, PTGDR, PTGDR2, PTGER1, PTGER2, PTGER4, PTGFR, PTK7, PTPRB, PTPRF, PTPRG, PTPRH, PTPRN, PTPRN2, PTPRQ
PTPRS, PTPRT, PTPRU, PVR, QRFPR, RAMP1, RAMP3, RELT, RET, RGR, RHO, ROBO1, ROBO2, ROBO3, ROBO4, ROR1, ROR2, ROS1, RRH, RXFP2, RXFP3, RXFP4, S1PR1, S1PR2, S1PR3, S1PR4, S1PR5, SCARB1, SCARB2, SCARF1, SCTR, SDC1, SDC2, SDC3, SELE, SELP, SIGIRR, SLC52A1, SLC52A2, SLC52A3, SMO, SORCS1, SORCS2, SORCS3, SORL1, SORT1, SSTR1, SSTR2, SSTR3, SSTR4
SSTR5, STAB1, STAB2, SUCNR1, TAAR1, TAAR2, TAAR3P, TAAR5, TAAR6, TAAR8, TAAR9, TACR1, TACR2, TACR3, TAS1R1, TAS1R2, TAS1R3, TAS2R1, TAS2R10, TAS2R13, TAS2R16, TAS2R19, TAS2R20, TAS2R3, TAS2R30, TAS2R31, TAS2R38, TAS2R39, TAS2R4, TAS2R40, TAS2R41, TAS2R42, TAS2R43, TAS2R46, TAS2R5, TAS2R50, TAS2R60, TAS2R7, TAS2R8, TAS2R9, TBXA2R, TFR2, TFRC, TGFBR1, TGFBR2, TIE1, TLR1, TLR10, TLR2, TLR3
TLR4, TLR6, TLR7, TMIGD3, TNFRSF10A, TNFRSF10B, TNFRSF10D, TNFRSF11A, TNFRSF13B, TNFRSF13C, TNFRSF14, TNFRSF17, TNFRSF19, TNFRSF1B, TNFRSF21, TNFRSF25, TNFRSF4, TNFRSF8, TNFRSF9, TRBV7-9, TREM1, TREML1, TREML4, TRHR, TSHR, TYRO3, UNC5A, UNC5B, UNC5C, UNC5CL, UNC5D, UTS2R, VIPR1, VIPR2, VLDLR, VN1R1, VN1R2, VN1R3, VN1R4, VN1R5, XCR1

Category: Receptors